Pathway figure: The autophagy pathway
Paper: Autophagy and the Cell Cycle: A Complex Landscape. Søs Grønbæk Mathiassen, et al. Front Oncol. 2017;7:51. PMC5374984, F1
Text mining of the figure suggests these Homo sapiens genes: MTOR, ATG13, ULK1, AMBRA1, ATG7

Caption: (A) The autophagy pathway. Autophagy induction is controlled upstream by energy sensors, mammalian target of rapamycin (mTOR), and AMP-activated protein kinase (AMPK). mTOR shuts off autophagy in the presence of abundant nutrients, while AMPK is activated upon energy stress. AMPK induces autophagy by inhibiting mTOR and stimulating upstream autophagy factors of the unc-51-like autophagy-activating kinase (ULK) and class III phosphatidylinositol 3-kinase (PtdIns3K) complexes. Vesicle expansion requires the autophagy-related gene 8 (Atg8)/light chain 3 (LC3) and autophagy-related gene 12 (Atg12) ubiquitin-like conjugation systems. Autophagy receptors (e.g., p62) can mediate selective recruitment of cargo to the inner vesicle membrane. Following vesicle closure, the autophagosome fuses with the lysosome whereby the engulfed material is degraded. (B) The cell cycle. The cell cycle can be divided into G0, G1, S, G2 (interphase), and M-phase (mitosis and cytokinesis). Mitosis can be subdivided into prophase (DNA condensation is initiated), prometaphase (the mitotic spindle starts to form and the nuclear envelope has been dissolved), metaphase (the chromosomes are aligned at the metaphase plate), anaphase (separation of the sisterchromatids) and telophase (DNA decondenses, the nuclear envelope reforms, the contractile ring starts forming) and is followed by cytokinesis (physical separation of the daughter cells). Cell-cycle progression is governed by cyclin-dependent kinase (CDK) holoenzymes. CDK activity can be inhibited by cyclin-dependent kinase inhibitors. For G1/S transition cyclin-CDKs phosphorylate retinoblastoma protein (Rb), which releases E2 factor (E2F) transcription factors from inhibitory binding, leading them to induce transcription of targets for G1/S transition.
